iUMN146_1321: Nucleotide Salvage Pathway
Organism: Escherichia coli UM146
140 reactions and 77 genes.

1. 2',3'-cyclic-nucleotide phosphodiesterase (UMP) (periplasm) (23PDE2pp), EC 3.1.4.16
   2',3'-Cyclic UMP + H2O => 3 UMP + H+  (periplasm)
   Genes: cpdB
   Rhea 27879, 27881; KEGG R03538; MetaNetX MNXR94723

2. 3'-nucleotidase (UMP) (periplasm) (3NTD2pp), EC 3.1.3.6
   3 UMP + H2O => Phosphate + Uridine  (periplasm)
   Genes: cpdB
   Rhea 27891, 27890; KEGG R01877; MetaNetX MNXR94932

3. 2',3'-cyclic-nucleotide phosphodiesterase (CMP) (periplasm) (23PDE4pp), EC 3.1.4.16
   2',3'-Cyclic CMP + H2O => 3 CMP + H+  (periplasm)
   Genes: cpdB
   Rhea 27882, 27884; KEGG R03929; MetaNetX MNXR94724

4. 3'-nucleotidase (CMP) (periplasm) (3NTD4pp), EC 3.1.3.6
   3 CMP + H2O => Cytidine + Phosphate  (periplasm)
   Genes: cpdB
   Rhea 27895, 27897; KEGG R02370; MetaNetX MNXR94934

5. 2',3'-cyclic-nucleotide phosphodiesterase (AMP) (periplasm) (23PDE7pp), EC 3.1.4.16
   2',3'-Cyclic AMP + H2O => 3 AMP + H+  (periplasm)
   Genes: cpdB
   Rhea 27886, 27887; KEGG R03537; MetaNetX MNXR94722

6. 3'-nucleotidase (AMP) (periplasm) (3NTD7pp), EC 3.1.3.6
   3 AMP + H2O => Adenosine + Phosphate  (periplasm)
   Genes: cpdB
   Rhea 27901, 27899; KEGG R01562; MetaNetX MNXR94935

7. 2',3'-cyclic-nucleotide phosphodiesterase (GMP) (periplasm) (23PDE9pp), EC 3.1.4.16
   2',3'-Cyclic GMP + H2O => Guanosine 3 phosphate + H+  (periplasm)
   Genes: cpdB
   Rhea 27858, 27860; KEGG R05135; MetaNetX MNXR94725

8. 3'-nucleotidase (GMP) (periplasm) (3NTD9pp), EC 3.1.3.6
   Guanosine 3 phosphate + H2O => Guanosine + Phosphate  (periplasm)
   Genes: cpdB
   Rhea 27864, 27865; KEGG R02148; MetaNetX MNXR94936

9. Adenylate kinase (ADK1), EC 2.7.4.3
   AMP + ATP <=> 2 ADP  (cytosol)
   Genes: adk
   Rhea 12975, 12973; KEGG R00127; MetaNetX MNXR95450

10. Adentylate kinase (GTP) (ADK3), EC 2.7.4.10, 2.7.4.4
   AMP + GTP <=> ADP + GDP  (cytosol)
   Genes: adk
   Rhea 29865, 29863; MetaNetX MNXR95452

11. Adenylate cyclase (ADNCYC), EC 4.6.1.1
   ATP => CAMP + Diphosphate  (cytosol)
   Genes: cyaA
   Rhea 15389, 15390; KEGG R00089; MetaNetX MNXR95444

12. 3',5'-cyclic-nucleotide phosphodiesterase (PDE1), EC 3.1.4.53, 3.1.4.17
   CAMP + H2O => AMP + H+  (cytosol)
   Genes: UM146_09615
   Rhea 25278, 25280; KEGG R00191; MetaNetX MNXR95886

13. ADPribose diphosphatase (ADPRDP), EC 3.6.1.13
   ADPribose + H2O => AMP + 2 H+ + Alpha-D-Ribose 5-phosphate  (cytosol)
   Genes: nudE or nudF
   MetaNetX MNXR95480

14. AMP nucleosidase (AMPN), EC 3.2.2.4
   AMP + H2O => Adenine + Alpha-D-Ribose 5-phosphate  (cytosol)
   Genes: UM146_07225
   MetaNetX MNXR95827

15. Adenine phosphoribosyltransferase (ADPT), EC 2.4.2.8, 2.4.2.7
   Adenine + 5-Phospho-alpha-D-ribose 1-diphosphate => AMP + Diphosphate  (cytosol)
   Genes: UM146_15015
   Rhea 16610, 16612; KEGG R00190; MetaNetX MNXR95482

16. Adenine deaminase (ADD), EC 3.5.4.2
   Adenine + H2O + H+ => Hypoxanthine + Ammonium  (cytosol)
   Genes: UM146_18535
   Rhea 23690, 23689; KEGG R01244; MetaNetX MNXR95443

17. Hypoxanthine dehydrogenase (HXAND), EC 1.17.1.4
   H2O + Hypoxanthine + NAD+ => H+ + NADH + Xanthine  (cytosol)
   Genes: UM146_02190 and UM146_02185 and UM146_02180
   Rhea 24671, 24672; KEGG R01768; MetaNetX MNXR100747

18. Xanthine dehydrogenase (XAND), EC 1.17.1.4
   H2O + NAD+ + Xanthine => H+ + NADH + Urate  (cytosol)
   Genes: UM146_02190 and UM146_02185 and UM146_02180
   Rhea 16669, 16670; KEGG R02103; MetaNetX MNXR105225

19. Xanthine phosphoribosyltransferase (XPPT), EC 2.4.2.8, 2.4.2.22
   5-Phospho-alpha-D-ribose 1-diphosphate + Xanthine => Diphosphate + Xanthosine 5'-phosphate  (cytosol)
   Genes: UM146_16025
   Rhea 10800, 10803; KEGG R02142; MetaNetX MNXR105243

20. 5'-nucleotidase (XMP) (NTD10), EC 3.1.3.5
   H2O + Xanthosine 5'-phosphate => Phosphate + Xanthosine  (cytosol)
   Genes: surE
   Rhea 28532, 28530; KEGG R02719; MetaNetX MNXR102029

21. Xanthosine hydrolase (XTSNH), EC 3.2.2.1
   H2O + Xanthosine => D-Ribose + Xanthine  (cytosol)
   Genes: UM146_22920
   Rhea 27994, 27995; KEGG R02143; MetaNetX MNXR105245

22. Purine-nucleoside phosphorylase (Xanthosine) (PUNP7), EC 2.4.2.1, 2.4.2.-
   Phosphate + Xanthosine <=> Alpha-D-Ribose 1-phosphate + Xanthine  (cytosol)
   Genes: UM146_04590
   Rhea 27639, 27638; KEGG R02297; MetaNetX MNXR103349

23. Purine-nucleoside phosphorylase (Adenosine) (PUNP1), EC 2.4.2.1
   Adenosine + Phosphate <=> Adenine + Alpha-D-Ribose 1-phosphate  (cytosol)
   Genes: deoD
   Rhea 27644, 27645; KEGG R01561; MetaNetX MNXR103343

24. Purine-nucleoside phosphorylase (Deoxyadenosine) (PUNP2), EC 2.4.2.1
   Deoxyadenosine + Phosphate <=> 2-Deoxy-D-ribose 1-phosphate + Adenine  (cytosol)
   Genes: deoD
   Rhea 27743, 27742; KEGG R02557; MetaNetX MNXR103344

25. Deoxyuridine phosphorylase (DURIPP), EC 2.4.2.3, 2.4.2.1, 2.4.2.4, 2.4.2.2
   Deoxyuridine + Phosphate <=> 2-Deoxy-D-ribose 1-phosphate + Uracil  (cytosol)
   Genes: deoA or deoD
   Rhea 22825, 22824; KEGG R02484; MetaNetX MNXR97818

26. Thymidine phosphorylase (TMDPP), EC 2.4.2.4, 2.4.2.2
   Phosphate + Thymidine <=> 2-Deoxy-D-ribose 1-phosphate + Thymine  (cytosol)
   Genes: deoA
   Rhea 16040, 16038; KEGG R01570; MetaNetX MNXR104887

27. Purine-nucleoside phosphorylase (Deoxyguanosine) (PUNP4), EC 2.4.2.1, 2.4.2.4
   Deoxyguanosine + Phosphate <=> 2-Deoxy-D-ribose 1-phosphate + Guanine  (cytosol)
   Genes: UM146_04590 or deoD
   Rhea 27741, 27738; KEGG R01969; MetaNetX MNXR103346

28. Purine-nucleoside phosphorylase (Deoxyinosine) (PUNP6), EC 2.4.2.1, 2.4.2.4
   Deoxyinosine + Phosphate <=> 2-Deoxy-D-ribose 1-phosphate + Hypoxanthine  (cytosol)
   Genes: UM146_04590 or deoD
   Rhea 27750, 27751; KEGG R02748; MetaNetX MNXR103348

29. Hypoxanthine phosphoribosyltransferase (Hypoxanthine) (HXPRT), EC 2.4.2.8
   Hypoxanthine + 5-Phospho-alpha-D-ribose 1-diphosphate => IMP + Diphosphate  (cytosol)
   Genes: UM146_16025 or UM146_23430
   Rhea 17976, 17974; KEGG R01132; MetaNetX MNXR100752

30. 5'-nucleotidase (IMP) (NTD11), EC 3.1.3.5, 3.1.3.99
   H2O + IMP => Inosine + Phosphate  (cytosol)
   Genes: surE
   Rhea 27721, 27718; KEGG R01126; MetaNetX MNXR102030

31. Inosine hydrolase (INSH), EC 3.2.2.8, 3.2.2.2, 3.2.2.1
   H2O + Inosine => Hypoxanthine + D-Ribose  (cytosol)
   Genes: UM146_22920
   Rhea 16658, 16657; KEGG R01770; MetaNetX MNXR100844

32. Purine-nucleoside phosphorylase (Inosine) (PUNP5), EC 2.4.2.15, 2.4.2.1
   Inosine + Phosphate <=> Hypoxanthine + Alpha-D-Ribose 1-phosphate  (cytosol)
   Genes: UM146_04590 or deoD
   Rhea 27649, 27647; KEGG R01863; MetaNetX MNXR103347

33. Purine-nucleoside phosphorylase (Guanosine) (PUNP3), EC 2.4.2.15, 2.4.2.1
   Guanosine + Phosphate <=> Guanine + Alpha-D-Ribose 1-phosphate  (cytosol)
   Genes: UM146_04590 or deoD
   Rhea 13236, 13234; KEGG R02147; MetaNetX MNXR103345

34. Guanine deaminase (GUAD), EC 3.5.4.3
   Guanine + H2O + H+ => Ammonium + Xanthine  (cytosol)
   Genes: UM146_02105
   Rhea 14665, 14667; KEGG R01676; MetaNetX MNXR100464

35. Guanine phosphoribosyltransferase (GUAPRT), EC 2.4.2.8, 2.4.2.7, 2.4.2.22
   Guanine + 5-Phospho-alpha-D-ribose 1-diphosphate => GMP + Diphosphate  (cytosol)
   Genes: UM146_16025 or UM146_23430
   Rhea 25427, 25426; KEGG R01229; MetaNetX MNXR100409

36. Guanylate kinase (GMP:ATP) (GK1), EC 2.7.4.8
   ATP + GMP <=> ADP + GDP  (cytosol)
   Genes: gmk
   Rhea 20783, 20782; KEGG R00332; MetaNetX MNXR100144

37. 5'-nucleotidase (GMP) (NTD9), EC 3.1.3.5
   GMP + H2O => Guanosine + Phosphate  (cytosol)
   Genes: surE
   Rhea 27715, 27716; KEGG R01227; MetaNetX MNXR100381

38. Guanosine kinase (GSNK), EC 2.7.1.73
   ATP + Guanosine => ADP + GMP + H+  (cytosol)
   Genes: UM146_14975
   Rhea 27711, 27710; KEGG R01228; MetaNetX MNXR100432

39. Pyrimidine-nucleoside phosphorylase (uracil) (PYNP2r), EC 2.4.2.3, 2.4.2.2
   Phosphate + Uridine <=> Alpha-D-Ribose 1-phosphate + Uracil  (cytosol)
   Genes: UM146_19385
   Rhea 24391, 24388; KEGG R01876; MetaNetX MNXR103377

40. Dihydrouracil dehydrogenase (NAD) (DURADx), EC 1.3.1.1
   5,6-dihydrouracil + NAD+ <=> H+ + NADH + Uracil  (cytosol)
   Genes: UM146_06055 and UM146_06060
   Rhea 20189, 20192; KEGG R00977; MetaNetX MNXR97816

41. Pyrimidine oxygenase (PYROX)
   H+ + NADH + O2 + Uracil => NAD+ + Ureidoacrylate peracid  (cytosol)
   Genes: UM146_12550 and UM146_12575
   MetaNetX MNXR103383

42. Peroxyureidoacrylate hydrolase (URACPAH), EC 3.5.1.110
   H2O + Ureidoacrylate peracid => Carbamate + H+ + Peroxyaminoacrylate  (cytosol)
   Genes: UM146_12555
   Rhea 31592, 31594; KEGG R09947; MetaNetX MNXR105143

43. Carbamate deaminase (CBMD), EC 4.2.1.104, 3.5.1.110
   Carbamate + 2 H+ => CO2 + Ammonium  (cytosol)
   Genes: none (spontaneous)
   Rhea 15652, 15651; KEGG R07316; MetaNetX MNXR96481

44. Peroxyaminoacrylate reductase (POAACR)
   NADH + Peroxyaminoacrylate => 3-Aminoacrylate + H2O + NAD+  (cytosol)
   Genes: UM146_12560
   MetaNetX MNXR103056

45. 3-aminoacrylate hydrolase (3AMACHYD), EC 3.5.1.-
   3-Aminoacrylate + H2O + H+ => Malonate semialdehyde + Ammonium  (cytosol)
   Genes: UM146_12565
   Rhea 34948, 34947; KEGG R09983; MetaNetX MNXR94854

46. Malonic semialdehyde reductase (MSAR), EC 1.1.1.298, 1.1.1.-
   H+ + Malonate semialdehyde + NADPH => 3-Hydroxypropanoate + NADP+  (cytosol)
   Genes: UM146_12570 or UM146_09295
   Rhea 26439, 26438; KEGG R09289; MetaNetX MNXR101737

47. Uracil phosphoribosyltransferase (UPPRT), EC 2.4.2.9
   5-Phospho-alpha-D-ribose 1-diphosphate + Uracil => Diphosphate + UMP  (cytosol)
   Genes: upp
   Rhea 13018, 13019; KEGG R00966; MetaNetX MNXR105142

48. 5'-nucleotidase (UMP) (NTD2), EC 3.1.3.5
   H2O + UMP => Phosphate + Uridine  (cytosol)
   Genes: surE or UM146_22620
   Rhea 29362, 29360; KEGG R00963; MetaNetX MNXR102032

49. Uridine kinase (GTP:Uridine) (URIK2), EC 2.7.1.48
   GTP + Uridine => GDP + H+ + UMP  (cytosol)
   Genes: UM146_06450
   Rhea 27650, 27651; KEGG R00968; MetaNetX MNXR105163

50. UMP kinase (UMPK), EC 2.7.4.4, 2.7.4.22, 2.7.4.14
   ATP + UMP <=> ADP + UDP  (cytosol)
   Genes: cmk or pyrH
   Rhea 24400, 24402; KEGG R00158; MetaNetX MNXR105118

51. Insosine kinase (INSK), EC 2.7.1.73
   ATP + Inosine => ADP + H+ + IMP  (cytosol)
   Genes: UM146_14975
   Rhea 21142, 21143; KEGG R01131; MetaNetX MNXR100845

52. Ap4A synthetase (AP4AS), EC 2.7.7
   2 ATP + H+ => P1,P4-Bis(5'-adenosyl) tetraphosphate + Diphosphate  (cytosol)
   Genes: lysS
   Rhea 34936, 34935; MetaNetX MNXR95858

53. Ap4A hydrolase (AP4AH), EC 3.6.1.41
   P1,P4-Bis(5'-adenosyl) tetraphosphate + H2O => 2 ADP + 2 H+  (cytosol)
   Genes: apaH
   Rhea 24254, 24253; KEGG R00125; MetaNetX MNXR95856

54. Ap5A hydrolase (AP5AH), EC 3.6.1.61
   P1,P5-Bis(5'-adenosyl) pentaphosphate + H2O => ADP + ATP + 2 H+  (cytosol)
   Genes: apaH
   Rhea 30528, 30530; KEGG R09880; MetaNetX MNXR95859

55. ATP amine hydrolysis (spontaneous) (ATPHs), EC 3.5.4.17, 3.5.4.18
   ATP + H2O + H+ => ITP + Ammonium  (cytosol)
   Genes: none (spontaneous)
   Rhea 13038, 13040; KEGG R00088; MetaNetX MNXR96130

56. Adentylate kinase (ITP) (ADK4)
   AMP + ITP <=> ADP + IDP  (cytosol)
   Genes: adk
   Rhea 29868, 29870; MetaNetX MNXR95453

57. Nucleoside-triphosphatase (ITP) (NTP10), EC 3.6.1.5
   H2O + ITP => H+ + IDP + Phosphate  (cytosol)
   Genes: UM146_21055 or UM146_22740
   Rhea 28331, 28332; KEGG R00719; MetaNetX MNXR100892

58. Nucleoside triphosphate pyrophosphorylase (itp) (NTPP9), EC 3.6.1.8, 3.6.1.-, 3.6.1.9
   H2O + ITP => H+ + IMP + Diphosphate  (cytosol)
   Genes: UM146_01745
   Rhea 29399, 29402; KEGG R00720; MetaNetX MNXR102056

59. CMP nucleosidase (CMPN), EC 3.2.2.10
   CMP + H2O => Cytosine + Alpha-D-Ribose 5-phosphate  (cytosol)
   MetaNetX MNXR96804

60. Cytosine deaminase (CSND), EC 3.5.4.1
   Cytosine + H2O + H+ => Ammonium + Uracil  (cytosol)
   Genes: UM146_15600
   Rhea 20605, 20606; KEGG R00974; MetaNetX MNXR96927

61. Cytidylate kinase (CMP) (CYTK1), EC 2.7.4.25, 2.7.4.14
   ATP + CMP <=> ADP + CDP  (cytosol)
   Genes: cmk
   Rhea 11603, 11601; KEGG R00512; MetaNetX MNXR97047

62. Nucleoside-diphosphate kinase (ATP:CDP) (NDPK3), EC 2.7.4.6
   ATP + CDP <=> ADP + CTP  (cytosol)
   Genes: ndk or adk
   Rhea 25240, 25239; KEGG R00570; MetaNetX MNXR101936

63. Nucleoside-triphosphatase (CTP) (NTP5), EC 3.6.1.5, 3.6.1.15
   CTP + H2O => CDP + H+ + Phosphate  (cytosol)
   Genes: UM146_21055
   Rhea 29389, 29387; KEGG R00569; MetaNetX MNXR102045

64. Ribonucleoside-diphosphate reductase (CDP) (RNDR3), EC 1.17.4.1
   CDP + Reduced thioredoxin => DCDP + H2O + Oxidized thioredoxin  (cytosol)
   Genes: ((UM146_05635 and nrdB) and trxA) or ((UM146_05635 and nrdB) and UM146_03805)
   KEGG R02024; MetaNetX MNXR104064

65. Cytidylate kinase (dCMP) (CYTK2), EC 2.7.4.13, 2.7.4.14, 2.7.4.25
   ATP + DCMP <=> ADP + DCDP  (cytosol)
   Genes: cmk
   Rhea 25096, 25094; KEGG R01665; MetaNetX MNXR97053

66. Nucleoside-diphosphate kinase (ATP:dCDP) (NDPK7), EC 2.7.4.6
   ATP + DCDP <=> ADP + DCTP  (cytosol)
   Genes: adk or ndk
   Rhea 27678, 27681; KEGG R02326; MetaNetX MNXR101939

67. DCTP deaminase (DCTPD), EC 3.5.4.13
   DCTP + H2O + H+ => DUTP + Ammonium  (cytosol)
   Genes: dcd
   Rhea 22683, 22681; KEGG R02325; MetaNetX MNXR97201

68. DUTP diphosphatase (DUTPDP), EC 3.6.1.-, 3.6.1.23, 3.6.1.9
   DUTP + H2O => DUMP + H+ + Diphosphate  (cytosol)
   Genes: dut or UM146_05545
   Rhea 10251, 10249; KEGG R02100; MetaNetX MNXR97822

69. 5'-nucleotidase (dUMP) (NTD1), EC 3.1.3.5, 3.1.3.89
   DUMP + H2O => Deoxyuridine + Phosphate  (cytosol)
   Genes: UM146_05360 or surE or UM146_22620
   Rhea 29358, 29355; KEGG R02102; MetaNetX MNXR102028

70. Deoxyuridine kinase (ATP:Deoxyuridine) (DURIK1), EC 2.7.1.145, 2.7.1.21
   ATP + Deoxyuridine => ADP + DUMP + H+  (cytosol)
   Genes: UM146_10880
   Rhea 28209, 28206; KEGG R02099; MetaNetX MNXR97817

71. Thymidylate synthase (TMDS), EC 2.1.1.45
   DUMP + 5,10-Methylenetetrahydrofolate => 7,8-Dihydrofolate + DTMP  (cytosol)
   Genes: thyA
   Rhea 12106, 12104; KEGG R02101; MetaNetX MNXR104889

72. DTMP kinase (DTMPK), EC 2.7.4.13, 2.7.4.12, 2.7.4.9
   ATP + DTMP <=> ADP + DTDP  (cytosol)
   Genes: tmk
   Rhea 13520, 13518; KEGG R02094; MetaNetX MNXR97804

73. Nucleoside-diphosphate kinase (ATP:dTDP) (NDPK4), EC 2.7.4.6
   ATP + DTDP <=> ADP + DTTP  (cytosol)
   Genes: adk or ndk
   Rhea 27682, 27684; KEGG R02093; MetaNetX MNXR101937

74. Nucleoside triphosphate pyrophosphorylase (dttp) (NTPP7), EC 3.6.1.19, 3.6.1.9
   DTTP + H2O => DTMP + H+ + Diphosphate  (cytosol)
   Genes: mazG or UM146_05545
   Rhea 28537, 28534; KEGG R11323; MetaNetX MNXR97809

75. 5'-nucleotidase (dTMP) (NTD5), EC 3.1.3.35, 3.1.3.89, 3.1.3.5
   DTMP + H2O => Phosphate + Thymidine  (cytosol)
   Genes: UM146_05360 or surE or UM146_22620
   Rhea 11081, 11083; KEGG R01569; MetaNetX MNXR102035

76. Thymidine kinase (ATP:thymidine) (TMDK1), EC 2.7.1.145, 2.7.1.21
   ATP + Thymidine => ADP + DTMP + H+  (cytosol)
   Genes: UM146_10880
   Rhea 19130, 19132; KEGG R01567; MetaNetX MNXR104885

77. Uridylate kinase (dUMP) (URIDK2r), EC 2.7.4.13, 2.7.4.4, 2.7.4.9
   ATP + DUMP <=> ADP + DUDP  (cytosol)
   Genes: pyrH
   Rhea 30658, 30655; KEGG R02098; MetaNetX MNXR105160

78. Nucleoside-diphosphate kinase (ATP:dUDP) (NDPK6), EC 2.7.4.6
   ATP + DUDP <=> ADP + DUTP  (cytosol)
   Genes: ndk or adk
   Rhea 28584, 28583; KEGG R02331; MetaNetX MNXR101938

79. Nucleoside triphosphate pyrophosphorylase (dctp) (NTPP3), EC 3.6.1.9, 3.6.1.12, 3.6.1.65
   DCTP + H2O => DCMP + H+ + Diphosphate  (cytosol)
   Genes: mazG or UM146_05545 or UM146_08345
   Rhea 22637, 22636; KEGG R01668; MetaNetX MNXR97203

80. 5'-nucleotidase (dCMP) (NTD3), EC 3.1.3.5, 3.1.3.89
   DCMP + H2O => Deoxycytidine + Phosphate  (cytosol)
   Genes: surE or UM146_05360
   Rhea 29364, 29365; KEGG R01664; MetaNetX MNXR102033

81. Deoxycytidine deaminase (DCYTD), EC 3.5.4.5
   Deoxycytidine + H2O + H+ => Deoxyuridine + Ammonium  (cytosol)
   Genes: UM146_06075
   Rhea 13436, 13434; KEGG R02485; MetaNetX MNXR97207

82. Ribonucleoside-diphosphate reductase (CDP) (glutaredoxin) (RNDR3b)
   CDP + Glutaredoxin (reduced) => DCDP + Glutaredoxin (oxidized) + H2O  (cytosol)
   Genes: (grxA and (UM146_03205 and nrdF)) or (UM146_18215 and (UM146_03205 and nrdF)) or (UM146_08880 and (UM146_03205 and nrdF)) or (UM146_12010 and (UM146_03205 and nrdF))
   MetaNetX MNXR104065

83. Nucleoside triphosphate pyrophosphorylase (ctp) (NTPP4), EC 3.6.1.8, 3.6.1.9, 3.6.1.65
   CTP + H2O => CMP + H+ + Diphosphate  (cytosol)
   Genes: UM146_08345 or mazG
   Rhea 27765, 27763; KEGG R00515; MetaNetX MNXR102053

84. Ribonucleoside-triphosphate reductase (CTP) (flavodoxin) (RNTR3c2)
   CTP + 2 Flavodoxin reduced + 2 H+ => DCTP + 2 Flavodoxin semi oxidized + H2O  (cytosol)
   Genes: (UM146_14135 and UM146_19850 and UM146_21450 and nrdG) or (UM146_02045 and UM146_19850 and UM146_21450 and nrdG) or (UM146_14135 and UM146_21450) or (UM146_02045 and UM146_21450)
   MetaNetX MNXR104078

85. Gp4G hydrolase (GP4GH)
   P1,P4-Bis(5'-guanosyl) tetraphosphate + H2O => 2 GDP + 2 H+  (cytosol)
   Genes: apaH
   Rhea 30204, 30205; MetaNetX MNXR100398

86. GTP amine hydrolysis (spontaneous) (GTPHs)
   GTP + H2O + H+ => Ammonium + XTP  (cytosol)
   Genes: none (spontaneous)
   MetaNetX MNXR100459

87. Nucleoside-triphosphatase (XTP) (NTP12), EC 3.6.1
   H2O + XTP => H+ + Phosphate + XDP  (cytosol)
   Genes: UM146_22740
   Rhea 28406, 28409; MetaNetX MNXR102041

88. Nucleoside triphosphate pyrophosphorylase (xtp) (NTPP11), EC 3.6.1.66, 3.6.1.-
   H2O + XTP => H+ + Diphosphate + Xanthosine 5'-phosphate  (cytosol)
   Genes: UM146_01745
   Rhea 28613, 28610; KEGG R02720; MetaNetX MNXR102051

89. Guanylate cyclase (GUACYC), EC 4.6.1.2, 4.6.1.1
   GTP => 3',5'-Cyclic GMP + Diphosphate  (cytosol)
   Rhea 13668, 13667; KEGG R00434; MetaNetX MNXR100463

90. 3',5'-cyclic-nucleotide phosphodiesterase (PDE4), EC 3.1.4.35, 3.1.4.17
   3',5'-Cyclic GMP + H2O => GMP + H+  (cytosol)
   Genes: UM146_09615
   Rhea 16957, 16958; KEGG R01234; MetaNetX MNXR100078

91. Nucleoside-diphosphate kinase (ATP:GDP) (NDPK1), EC 2.7.4.6
   ATP + GDP <=> ADP + GTP  (cytosol)
   Genes: adk or ndk
   Rhea 27689, 27686; KEGG R00330; MetaNetX MNXR96119

92. Nucleoside-diphosphate kinase (ATP:UDP) (NDPK2), EC 2.7.4.6
   ATP + UDP <=> ADP + UTP  (cytosol)
   Genes: adk or ndk
   Rhea 25101, 25098; KEGG R00156; MetaNetX MNXR101935

93. Nucleoside triphosphate pyrophosphorylase (utp) (NTPP8), EC 3.6.1.8, 3.6.1.9
   H2O + UTP => H+ + Diphosphate + UMP  (cytosol)
   Genes: mazG
   Rhea 29397, 29398; KEGG R00662; MetaNetX MNXR102055

94. Ribonucleoside-triphosphate reductase (UTP) (flavodoxin) (RNTR4c2)
   2 Flavodoxin reduced + 2 H+ + UTP => DUTP + 2 Flavodoxin semi oxidized + H2O  (cytosol)
   Genes: (UM146_14135 and UM146_19850 and UM146_21450 and nrdG) or (UM146_02045 and UM146_19850 and UM146_21450 and nrdG) or (UM146_14135 and UM146_21450) or (UM146_02045 and UM146_21450)
   MetaNetX MNXR104081

95. Nicotinate-nucleotide adenylyltransferase (NNATr), EC 2.7.7.18, 2.7.7.1
   ATP + H+ + Nicotinate D-ribonucleotide <=> Deamino-NAD+ + Diphosphate  (cytosol)
   Genes: nadD
   Rhea 22863, 22861; KEGG R03005; MetaNetX MNXR101978

96. 5'-nucleotidase (XMP) (NTD10pp), EC 3.1.3.5
   H2O + Xanthosine 5'-phosphate => Phosphate + Xanthosine  (periplasm)
   Genes: ushA or aphA
   Rhea 28532, 28530; KEGG R02719; MetaNetX MNXR102029

97. 5'-nucleotidase (IMP) (NTD11pp), EC 3.1.3.5, 3.1.3.99
   H2O + IMP => Inosine + Phosphate  (periplasm)
   Genes: ushA or aphA
   Rhea 27721, 27718; KEGG R01126; MetaNetX MNXR102030

98. 5'-nucleotidase (dIMP) (periplasm) (NTD12pp)
   DIMP C10H12N4O7P + H2O => Deoxyinosine + Phosphate  (periplasm)
   Genes: ushA or aphA
   Rhea 29386, 29384; MetaNetX MNXR102031

99. 5'-nucleotidase (dUMP) (NTD1pp), EC 3.1.3.5, 3.1.3.89
   DUMP + H2O => Deoxyuridine + Phosphate  (periplasm)
   Genes: ushA or aphA
   Rhea 29358, 29355; KEGG R02102; MetaNetX MNXR102028

100. 5'-nucleotidase (UMP) (NTD2pp), EC 3.1.3.5
   H2O + UMP => Phosphate + Uridine  (periplasm)
   Genes: ushA or aphA
   Rhea 29362, 29360; KEGG R00963; MetaNetX MNXR102032

101. 5'-nucleotidase (dCMP) (NTD3pp), EC 3.1.3.5, 3.1.3.89
   DCMP + H2O => Deoxycytidine + Phosphate  (periplasm)
   Genes: ushA or aphA
   Rhea 29364, 29365; KEGG R01664; MetaNetX MNXR102033

102. 5'-nucleotidase (CMP) (NTD4), EC 3.1.3.5, 3.1.3.91
   CMP + H2O => Cytidine + Phosphate  (cytosol)
   Genes: surE
   Rhea 29370, 29368; KEGG R00511; MetaNetX MNXR102034

103. Cytidine deaminase (CYTD), EC 3.5.4.5
   Cytidine + H2O + H+ => Ammonium + Uridine  (cytosol)
   Genes: UM146_06075
   Rhea 16069, 16070; KEGG R01878; MetaNetX MNXR97039

104. Cytidine kinase (GTP) (CYTDK2), EC 2.7.1.48, 2.7.1.213
   Cytidine + GTP => CMP + GDP + H+  (cytosol)
   Genes: UM146_06450
   Rhea 28165, 28164; KEGG R00517; MetaNetX MNXR97042

105. 5'-nucleotidase (CMP) (NTD4pp), EC 3.1.3.5, 3.1.3.91
   CMP + H2O => Cytidine + Phosphate  (periplasm)
   Genes: ushA or aphA
   Rhea 29370, 29368; KEGG R00511; MetaNetX MNXR102034

106. 5'-nucleotidase (dTMP) (NTD5pp), EC 3.1.3.35, 3.1.3.89, 3.1.3.5
   DTMP + H2O => Phosphate + Thymidine  (periplasm)
   Genes: ushA or aphA
   Rhea 11081, 11083; KEGG R01569; MetaNetX MNXR102035

107. 5'-nucleotidase (dAMP) (NTD6pp), EC 3.1.3.5, 3.1.3.89
   DAMP + H2O => Deoxyadenosine + Phosphate  (periplasm)
   Genes: ushA or aphA
   Rhea 29371, 29374; KEGG R02088; MetaNetX MNXR102036

108. 5'-nucleotidase (AMP) (NTD7), EC 3.1.3.5
   AMP + H2O => Adenosine + Phosphate  (cytosol)
   Genes: surE
   Rhea 29376, 29378; KEGG R00183; MetaNetX MNXR102037

109. Adenosine kinase (ADNK1), EC 2.7.1.74, 2.7.1.20
   Adenosine + ATP => ADP + AMP + H+  (cytosol)
   Genes: adk
   Rhea 20827, 20824; KEGG R00185; MetaNetX MNXR95456

110. Adenosine deaminase (ADA), EC 3.5.4.4
   Adenosine + H2O + H+ => Inosine + Ammonium  (cytosol)
   Genes: UM146_09040
   Rhea 24411, 24408; KEGG R01560; MetaNetX MNXR95432

111. 5'-nucleotidase (AMP) (NTD7pp), EC 3.1.3.5
   AMP + H2O => Adenosine + Phosphate  (periplasm)
   Genes: ushA or aphA
   Rhea 29376, 29378; KEGG R00183; MetaNetX MNXR102037

112. 5'-nucleotidase (dGMP) (NTD8pp), EC 3.1.3.5, 3.1.3.89
   DGMP + H2O => Deoxyguanosine + Phosphate  (periplasm)
   Genes: ushA or aphA
   Rhea 29382, 29380; KEGG R01968; MetaNetX MNXR102038

113. 5'-nucleotidase (GMP) (NTD9pp), EC 3.1.3.5
   GMP + H2O => Guanosine + Phosphate  (periplasm)
   Genes: ushA or aphA
   Rhea 27715, 27716; KEGG R01227; MetaNetX MNXR100381

114. Nucleoside-triphosphatase (GTP) (NTP3), EC 3.6.1.5, 3.6.5.5, 3.6.1.15, 3.6.5.3, 3.6.5.1, 3.6.5.2, 3.6.5.6, 3.6.5.4
   GTP + H2O => GDP + H+ + Phosphate  (cytosol)
   Genes: UM146_21055
   Rhea 19669, 19671; KEGG R00335; MetaNetX MNXR102043

115. Nucleoside-triphosphatase (GTP) (periplasm) (NTP3pp), EC 3.6.1.5, 3.6.5.5, 3.6.1.15, 3.6.5.3, 3.6.5.1, 3.6.5.2, 3.6.5.6, 3.6.5.4
   GTP + H2O => GDP + H+ + Phosphate  (periplasm)
   Genes: UM146_12675
   Rhea 19669, 19671; KEGG R00335; MetaNetX MNXR102043

116. Nucleoside triphosphate pyrophosphorylase (gtp) (NTPP2), EC 3.6.1.8, 3.6.1.-, 3.6.1.9
   GTP + H2O => GMP + H+ + Diphosphate  (cytosol)
   Genes: UM146_23285 or mazG
   Rhea 29391, 29392; KEGG R00426; MetaNetX MNXR102052

117. Nucleoside triphosphate pyrophosphorylase (atp) (NTPP6), EC 3.6.1.8, 3.6.1.9
   ATP + H2O => AMP + H+ + Diphosphate  (cytosol)
   Genes: mazG
   Rhea 14248, 14247; KEGG R00087; MetaNetX MNXR102054

118. Nucleoside triphosphate tripolyhydrolase (NTPTP2)
   GTP + H2O => Guanosine + Inorganic triphosphate  (cytosol)
   Genes: dgt
   Rhea 30562, 30559; MetaNetX MNXR102058

119. Ribonucleoside-triphosphate reductase (ATP) (flavodoxin) (RNTR1c2)
   ATP + 2 Flavodoxin reduced + 2 H+ => DATP + 2 Flavodoxin semi oxidized + H2O  (cytosol)
   Genes: (UM146_14135 and UM146_19850 and UM146_21450 and nrdG) or (UM146_02045 and UM146_19850 and UM146_21450 and nrdG) or (UM146_14135 and UM146_21450) or (UM146_02045 and UM146_21450)
   MetaNetX MNXR104072

120. DATP amine hydrolysis (spontaneous) (DATPHs)
   DATP + H2O + H+ => DITP(4-) + Ammonium  (cytosol)
   Genes: none (spontaneous)
   MetaNetX MNXR97174

121. Nucleoside-triphosphatase (dITP) (NTP11)
   DITP(4-) + H2O => DIDP; 2'-deoxyinosine-5'-diphosphate(3-) + H+ + Phosphate  (cytosol)
   Genes: UM146_22740
   Rhea 30862, 30860; MetaNetX MNXR102040

122. Nucleoside triphosphate pyrophosphorylase (ditp) (NTPP10), EC 3.6.1.66, 3.6.1.-
   DITP(4-) + H2O => DIMP C10H12N4O7P + H+ + Diphosphate  (cytosol)
   Genes: UM146_01745
   Rhea 28343, 28342; KEGG R03531; MetaNetX MNXR102050

123. 5'-nucleotidase (dIMP) (NTD12)
   DIMP C10H12N4O7P + H2O => Deoxyinosine + Phosphate  (cytosol)
   Genes: UM146_05360 or surE
   Rhea 29386, 29384; MetaNetX MNXR102031

124. Nucleoside-diphosphate kinase (ATP:dADP) (NDPK8), EC 2.7.4.6
   ATP + DADP <=> ADP + DATP  (cytosol)
   Genes: adk or ndk
   Rhea 27675, 27674; KEGG R01137; MetaNetX MNXR101940

125. Nucleoside triphosphate pyrophosphorylase (datp) (NTPP5), EC 3.6.1.19, 3.6.1.9
   DATP + H2O => DAMP + H+ + Diphosphate  (cytosol)
   Genes: mazG or ntpA
   Rhea 28336, 28337; MetaNetX MNXR97173

126. Deoxyadenylate kinase (DADK_copy1), EC 2.7.4.11, 2.7.4.13, 2.7.4.3
   ATP + DAMP <=> ADP + DADP  (cytosol)
   Genes: adk
   Rhea 23100, 23103; KEGG R01547; MetaNetX MNXR96117

127. 5'-nucleotidase (dAMP) (NTD6), EC 3.1.3.5, 3.1.3.89
   DAMP + H2O => Deoxyadenosine + Phosphate  (cytosol)
   Genes: UM146_05360 or surE
   Rhea 29371, 29374; KEGG R02088; MetaNetX MNXR102036

128. Deoxyadenosine deaminase (DADA), EC 3.5.4.4
   Deoxyadenosine + H2O + H+ => Deoxyinosine + Ammonium  (cytosol)
   Genes: UM146_09040
   Rhea 28193, 28190; KEGG R02556; MetaNetX MNXR97076

129. Ribonucleoside-diphosphate reductase (ADP) (RNDR1), EC 1.17.4.1
   ADP + Reduced thioredoxin => DADP + H2O + Oxidized thioredoxin  (cytosol)
   Genes: ((UM146_05635 and nrdB) and UM146_03805) or ((UM146_05635 and nrdB) and trxA)
   KEGG R02017; MetaNetX MNXR104060

130. Ribonucleoside-diphosphate reductase (ADP) (glutaredoxin) (RNDR1b)
   ADP + Glutaredoxin (reduced) => DADP + Glutaredoxin (oxidized) + H2O  (cytosol)
   Genes: (UM146_12010 and (UM146_03205 and nrdF)) or (UM146_18215 and (UM146_03205 and nrdF)) or (UM146_08880 and (UM146_03205 and nrdF)) or (grxA and (UM146_03205 and nrdF))
   MetaNetX MNXR104061

131. Ribonucleoside-diphosphate reductase (GDP) (RNDR2), EC 1.17.4.1
   GDP + Reduced thioredoxin => DGDP + H2O + Oxidized thioredoxin  (cytosol)
   Genes: ((UM146_05635 and nrdB) and trxA) or ((UM146_05635 and nrdB) and UM146_03805)
   KEGG R02019; MetaNetX MNXR104062

132. Deoxyguanylate kinase (dGMP:ATP) (DGK1), EC 2.7.4.13, 2.7.4.12, 2.7.4.8
   ATP + DGMP <=> ADP + DGDP  (cytosol)
   Genes: gmk
   Rhea 12697, 12699; KEGG R02090; MetaNetX MNXR97320

133. Nucleoside-diphosphate kinase (ATP:dGDP) (NDPK5), EC 2.7.4.6
   ATP + DGDP <=> ADP + DGTP  (cytosol)
   Genes: adk or ndk
   Rhea 27692, 27690; KEGG R01857; MetaNetX MNXR96118

134. Nucleoside triphosphate pyrophosphorylase (dgtp) (NTPP1), EC 3.6.1.-, 3.6.1.19, 3.6.1.9
   DGTP + H2O => DGMP + H+ + Diphosphate  (cytosol)
   Genes: UM146_23285 or mazG
   Rhea 28364, 28363; KEGG R01855; MetaNetX MNXR102049

135. 5'-nucleotidase (dGMP) (NTD8), EC 3.1.3.5, 3.1.3.89
   DGMP + H2O => Deoxyguanosine + Phosphate  (cytosol)
   Genes: UM146_05360 or surE
   Rhea 29382, 29380; KEGG R01968; MetaNetX MNXR102038

136. Nucleoside triphosphate tripolyhydrolase (NTPTP1), EC 3.1.5.1
   DGTP + H2O => Deoxyguanosine + Inorganic triphosphate  (cytosol)
   Genes: dgt
   Rhea 15196, 15195; KEGG R01856; MetaNetX MNXR102057

137. Ribonucleoside-triphosphate reductase (GTP) (flavodoxin) (RNTR2c2)
   2 Flavodoxin reduced + GTP + 2 H+ => DGTP + 2 Flavodoxin semi oxidized + H2O  (cytosol)
   Genes: (UM146_14135 and UM146_19850 and UM146_21450 and nrdG) or (UM146_02045 and UM146_19850 and UM146_21450 and nrdG) or (UM146_14135 and UM146_21450) or (UM146_02045 and UM146_21450)
   MetaNetX MNXR104075

138. Ribonucleoside-diphosphate reductase (GDP) (glutaredoxin) (RNDR2b)
   GDP + Glutaredoxin (reduced) => DGDP + Glutaredoxin (oxidized) + H2O  (cytosol)
   Genes: (grxA and (UM146_03205 and nrdF)) or (UM146_18215 and (UM146_03205 and nrdF)) or (UM146_12010 and (UM146_03205 and nrdF)) or (UM146_08880 and (UM146_03205 and nrdF))
   MetaNetX MNXR104063

139. Ribonucleoside-diphosphate reductase (UDP) (RNDR4), EC 1.17.4.1
   Reduced thioredoxin + UDP => DUDP + H2O + Oxidized thioredoxin  (cytosol)
   Genes: ((UM146_05635 and nrdB) and trxA) or ((UM146_05635 and nrdB) and UM146_03805)
   KEGG R02018; MetaNetX MNXR104066

140. Ribonucleoside-diphosphate reductase (UDP) (glutaredoxin) (RNDR4b)
   Glutaredoxin (reduced) + UDP => DUDP + Glutaredoxin (oxidized) + H2O  (cytosol)
   Genes: (grxA and (UM146_03205 and nrdF)) or (UM146_12010 and (UM146_03205 and nrdF)) or (UM146_18215 and (UM146_03205 and nrdF)) or (UM146_08880 and (UM146_03205 and nrdF))
   MetaNetX MNXR104067

Genes: cpdB, UM146_12565, adk, cyaA, nudE, nudF, UM146_15015, UM146_09040, UM146_18535, UM146_07225, apaH, lysS, UM146_15600, UM146_06075, UM146_06450, cmk, dcd, gmk, tmk, UM146_06055, UM146_06060, UM146_10880, deoA, deoD, dut, UM146_05545, UM146_14975, UM146_02105, UM146_16025, UM146_23430, UM146_02190, UM146_02185, UM146_02180, UM146_22920, ndk, UM146_12570, UM146_09295, nadD, UM146_05360, surE, UM146_22620, ushA, aphA, UM146_21055, UM146_22740, UM146_12675, UM146_23285, mazG, UM146_01745, UM146_08345, ntpA, dgt, UM146_09615, UM146_12560, UM146_12550, UM146_12575, UM146_14135, UM146_19850, UM146_21450, nrdG, UM146_02045, UM146_05635, nrdB, UM146_03805, trxA, UM146_12010, UM146_03205, nrdF, UM146_18215, UM146_08880, grxA, thyA, pyrH, upp, UM146_12555, UM146_04590, UM146_19385